methenyltetrahydromethanopterin cyclohydrolase
EC 3.5.4.27
Class: Hydrolases > Acting on carbon-nitrogen bonds, other than peptide bonds > In cyclic amidines
Systematic name: 5,10-methenyltetrahydromethanopterin 10-hydrolase (ring-opening)
Also called: 5,10-methenyltetrahydromethanopterin cyclohydrolase; N5,N10-methenyltetrahydromethanopterin cyclohydrolase; methenyl-H4MPT cyclohydrolase; 5,10-methenyltetrahydromethanopterin 10-hydrolase (decyclizing)

## Reaction
- 5,10-methenyl-5,6,7,8-tetrahydromethanopterin + H2O = 5-formyl-5,6,7,8-tetrahydromethanopterin

## Reactions in KEGG
- 5,10-Methenyltetrahydromethanopterin + H2O <=> 5-Formyl-5,6,7,8-tetrahydromethanopterin + H+ (R03464)

## Substrates
- 5,10-methenyl-5,6,7,8-tetrahydromethanopterin; H2O

## Products
- 5-formyl-5,6,7,8-tetrahydromethanopterin

## Pathways
- Methane metabolism (map00680)
- Metabolic pathways (map01100)
- Microbial metabolism in diverse environments (map01120)

## Comment
- Methanopterin is a pterin analogue. The enzyme is involved in the formation of methane from CO2 in Methanobacterium thermoautotrophicum.

## Orthologs
- methenyltetrahydromethanopterin cyclohydrolase (mch, K01499)

## History
- EC 3.5.4.27 created 1989

## References
- Donnelly MI et al. Methenyl-tetrahydromethanopterin cyclohydrolase in cell extracts of Methanobacterium. Arch Biochem Biophys 242:430-9 (1985) PMID:4062290
